MNXR117082: RXN-11668.c

Reaction: 3-oxotetradecanoyl-CoA + H2O = 3-oxotetradecanoic acid + CoA
Mass and charge balanced.
EC numbers: 3.1.2; 3.1.2.-

The same reaction in each source database:
- MetaCyc RXN-11668: 3-oxomyristoyl-CoA + H2O => 3-oxo-myristate + coenzyme A + H+
- ModelSEED rxn22038 (RXN-11668.c): H2O + 3-Oxotetradecanoyl-CoA = CoA + H+ + 3-oxo-myristate
